rhto: C5-Branched dibasic acid metabolism
Organism: Rhodotorula toruloides
3 reactions and 3 genes.

reaction | equation | compartment | EC | gene rule | PMID
r_0016: 2-aceto-2-hydroxybutanoate synthase | 2-oxobutanoate + H+ + pyruvate -> (S)-2-acetyl-2-hydroxybutanoate + carbon dioxide | mitochondrion | 2.2.1.6 | (RHTO_03988 and RHTO_03298) or RHTO_03298 | -
r_0061: 3-isopropylmalate dehydrogenase | (2R,3S)-3-isopropylmalate + NAD -> (2S)-2-isopropyl-3-oxosuccinate + H+ + NADH | cytoplasm | 1.1.1.85 | RHTO_07196 | -
r_0097: acetolactate synthase | H+ + 2 pyruvate -> 2-acetyllactic acid + carbon dioxide | mitochondrion | 2.2.1.6 | (RHTO_03988 and RHTO_03298) or RHTO_03298 | -

Genes: RHTO_03988, RHTO_03298, RHTO_07196